MNXR164697: reaction in the MetaNetX namespace

Reaction: 7-(3-amino-2,5-dihydroxyphenyl)-7-hydroxy-2,6-dimethyl-3,5-dioxoheptanoyl-[streptovaricin PKS] (MNXM1089847) + NADP(+) (MNXM5) + H2O (WATER) = a tetraketide-[streptovaricin PKS] (MNXM1089848) + H(+) (MNXM1) + O2 (MNXM735438) + NADPH (MNXM738702)
Mass and charge balanced.
Compounds:
- 7-(3-amino-2,5-dihydroxyphenyl)-7-hydroxy-2,6-dimethyl-3,5-dioxoheptanoyl-[streptovaricin PKS] (MNXM1089847; metacycM:Tetraketide-OH-Streptovaricin-PKS), C29H42N4O14PS*2, charge -1, SMILES [*]N[C@@H](COP(=O)([O-])OCC(C)(C)[C@@H](O)C(=O)NCCC(=O)NCCSC(=O)C(C)C(=O)CC(=O)C(C)C(O)C1=CC(O)=CC(N)=C1O)C([*])=O
- NADP(+) (MNXM5; chebi:58349), C21H25N7O17P3, charge -3, SMILES NC(=O)C1=CC=C[N+]([C@@H]2O[C@H](COP(=O)([O-])OP(=O)([O-])OC[C@H]3O[C@@H](N4C=NC5=C4N=CN=C5N)[C@H](OP(=O)([O-])[O-])[C@@H]3O)[C@@H](O)[C@H]2O)=C1
- H2O (WATER; mnx:WATER), H2O, charge 0, SMILES [H]O[H]
- a tetraketide-[streptovaricin PKS] (MNXM1089848; metacycM:Tetraketide-Streptovaricin-PKS), C29H42N4O13PS*2, charge -1, SMILES [*]N[C@@H](COP(=O)([O-])OCC(C)(C)[C@@H](O)C(=O)NCCC(=O)NCCSC(=O)C(C)C(=O)CC(=O)C(C)C(O)C1=CC(O)=CC(N)=C1)C([*])=O
- H(+) (MNXM1; mnx:PROTON), H, charge 1, SMILES [H+]
- O2 (MNXM735438; chebi:15379), O2, charge 0, SMILES O=O
- NADPH (MNXM738702; chebi:57783), C21H26N7O17P3, charge -4, SMILES NC(=O)C1=CN([C@@H]2O[C@H](COP(=O)([O-])OP(=O)([O-])OC[C@H]3O[C@@H](N4C=NC5=C4N=CN=C5N)[C@H](OP(=O)([O-])[O-])[C@@H]3O)[C@@H](O)[C@H]2O)C=CC1
EC numbers: 1.14.13.M73

The same reaction in each source database:
- MetaCyc RXN-20270: a tetraketide-[streptovaricin PKS] + dioxygen + NADPH + H+ => 7-(3-amino-2,5-dihydroxyphenyl)-7-hydroxy-2,6-dimethyl-3,5-dioxoheptanoyl-[streptovaricin PKS] + H2O + NADP+
